Organism: Homo sapiens

Steps in order:

1. 3-phospho-D-glycerate + NAD+ → 3-phospho-hydroxypyruvate + NADH + H+
3-phospho-D-glycerate + NAD+ -> NADH + H+ + 3-phospho-hydroxypyruvate
Takes place in: cytosol
Catalysed by: phosphoglycerate dehydrogenase like 1 (HS11958-MONOMER) | 3-PGDH (PHGDH) (EC 1.1.1.95)
Followed by: step 2

2. 3-phospho-hydroxypyruvate + L-glutamate → 3-phospho-L-serine + 2-oxoglutarate
glt + 3-phospho-hydroxypyruvate -> 3-phospho-L-serine + 2-oxoglutarate
Takes place in: cytosol
Catalysed by: PSAT (PSAT1) (EC 2.6.1.52)
Followed by: step 3

3. 3-phospho-L-serine + H2O → L-serine + phosphate
3-phospho-L-serine + H2O -> ser + phosphate
Takes place in: cytosol
Catalysed by: L-3-phosphoserine phosphatase homolog | PSP (PSPH) (EC 3.1.3.3)
Followed by: step 4

4. L-serine + tetrahydrofolate ↔ glycine + 5,10-methylenetetrahydrofolate + H2O
tetrahydrofolate + ser -> gly + H2O + 5,10-methylenetetrahydrofolate
Takes place in: cytosol
Catalysed by: SHMT (SHMT1) | SHMT (SHMT2) [mitochondrion] (EC 2.1.2.1)
Where:
  gly = glycine
References, PMID: 8999870

Members (7): HS11958-MONOMER, L-3-phosphoserine phosphatase homolog, PHGDH, PSAT1, PSPH, SHMT1, SHMT2

Pathway: superpathway of serine and glycine biosynthesis I
HumanCyc (Pathway Commons 12) SER-GLYSYN-PWY